SynGO synapse annotation of Amph
GO-CAM causal activity model. Organism: Rattus norvegicus.
Rationale: Figure 4: Confocal imaging of hippocampal neuronal cultures with co-staining for Homer1c-mCherry and Amph1-pmCherryN1 (AMPH, Amphiphysin) show this protein is localized at the postsynapse. Figure 5: time-lapse experiments on neurons co-expressing Homer1c and fluorophore-tagged AMPH showed transient association with endocytic zones near the PSD, i.e. its average lifetime at perisynaptic sites was significantly lower compared to the average lifetime of CLCa.. Experimental description: M&M: "Hippocampal cultures were prepared from brain of embryonic day 18 (E18) Wistar rats (both genders) as described before (Scheefhals et al., 2019)" Amph1-pmCherryN1 (Addgene plasmid #27692)
Gene products: Amph

Annotated activities:
1. activity of Amph [cell-based assay, confocal microscopy, over expression analysis: PMID 35072626]
   occurs in: postsynaptic endocytic zone (part of hippocampal formation) [PMID 35072626]